Possible Homo sapiens genes, matched automatically to the figure's text: NKX3-1, BMP7, SHH, FGF10, BMP4

Caption: A schematic representation of differential testosterone action on morphoregulatory gene expression in the rat VP and LP lobes. In this model, testosterone might be considered a proximate regulator of a cascade of both growth stimulatory and inhibitory genes. Genes in rectangles represent indirect testosterone targets through the Fgf10 signaling pathway. Genes in circles represent potential direct targets of testosterone in stroma or epithelial testosterone target genes that are independent of Fgf10 signaling. Pointers indicate similar responses in the VP and LP lobes. Genes shown in red are growth inhibitory genes. Exogenous testosterone up-regulates Fgf10/FgfR in both prostate lobes. In the VP, elevated Fgf10 signaling drives increased expression of epithelial Shh and Hoxb13. Testosterone also increases Nkx3.1 and Bmp7 in the VP through a Mek pathway that is independent of Fgf10. In contrast, testosterone increases Nkx3.1 expression in the LP through an Fgf10 and Mek-independent pathway and has no effect on epithelial Hoxb13, Bmp7, or Shh in that lobe. Mesenchymal expression of Ptc is directly increased by androgens in both lobes. Of the two mesenchymal inhibitory factors examined, Wnt5a expression is down-regulated by testosterone in the VP, whereas Bmp4 is down-regulated by androgen in the LP. We propose that androgen regulation of prostate development is mediated through positive and negative regulation of multiple genes acting in combination and through complex gene networks that include cross-regulation of the genes themselves in a time- and location-specific manner.
Paper: Androgen Regulation of Prostate Morphoregulatory Gene Expression: Fgf10-Dependent and -Independent Pathways. Yongbing Pu, et al. Endocrinology. ;148(4):1697-1706. PMC1965265, F6
Pathway figure: A schematic representation of differential testosterone action on morphoregulatory gene expression in the rat VP and LP lobes
